Compound: Moxonidine
KEGG compound C07451

[Properties]
- Formula: C9H12ClN5O
- Exact mass: 241.0730
- Mol weight: 241.68

[Comment]
- Same as: D05087

[Cross-references]
- CAS: 75438-57-2
- PubChem: 9654
- ChEBI: 7009
- NIKKAJI: J32.886C
